Magnetite Nanoparticles (part 2 of 6)
Mus musculus, Comparative Toxicogenomics Database, MeSH D058185

- [Succimer co-treated with Magnetite Nanoparticles] results in decreased expression of CPD mRNA (PMID 26378955)
- [Succimer co-treated with Magnetite Nanoparticles] results in decreased expression of CPN1 mRNA (PMID 26378955)
- [Succimer binds to Magnetite Nanoparticles] which results in increased expression of CPNE2 mRNA (PMID 21641980)
- [Succimer co-treated with Magnetite Nanoparticles] results in decreased expression of CREBBP mRNA (PMID 26378955)
- [Succimer co-treated with Magnetite Nanoparticles] results in increased expression of CRIM1 mRNA (PMID 26378955)
- [Succimer co-treated with Magnetite Nanoparticles] results in decreased expression of CSAD mRNA (PMID 26378955)
- [Succimer co-treated with Magnetite Nanoparticles] results in increased expression of CSF1 mRNA (PMID 26378955)
- [Succimer binds to Magnetite Nanoparticles] which results in increased expression of CSF3 mRNA (PMID 21641980)
- [Succimer binds to Magnetite Nanoparticles] which results in decreased expression of CSGALNACT2 mRNA (PMID 21641980)
- [Succimer co-treated with Magnetite Nanoparticles] results in decreased expression of CSGALNACT2 mRNA (PMID 26378955)
- [Succimer binds to Magnetite Nanoparticles] which results in increased expression of CSN3 mRNA (PMID 21641980)
- [Succimer binds to Magnetite Nanoparticles] which results in increased expression of CSPRS mRNA (PMID 21641980)
- [Succimer co-treated with Magnetite Nanoparticles] results in decreased expression of CSRP2 mRNA (PMID 26378955)
- [Succimer co-treated with Magnetite Nanoparticles] results in decreased expression of CST7 mRNA (PMID 26378955)
- [Succimer binds to Magnetite Nanoparticles] which results in decreased expression of CSTF3 mRNA (PMID 21641980)
- [Succimer binds to Magnetite Nanoparticles] which results in decreased expression of CTCF mRNA (PMID 21641980)
- [Succimer co-treated with Magnetite Nanoparticles] affects the expression of CTCF mRNA (PMID 26378955)
- [Succimer binds to Magnetite Nanoparticles] which results in decreased expression of CTDSPL2 mRNA (PMID 21641980)
- [Succimer binds to Magnetite Nanoparticles] which results in increased expression of CTH mRNA (PMID 21641980)
- [Succimer co-treated with Magnetite Nanoparticles] results in increased expression of CTH mRNA (PMID 26378955)
- [Succimer co-treated with Magnetite Nanoparticles] results in increased expression of CTLA2A mRNA (PMID 26378955)
- [Succimer co-treated with Magnetite Nanoparticles] results in increased expression of CTLA2B mRNA (PMID 26378955)
- [Succimer binds to Magnetite Nanoparticles] which results in decreased expression of CTSB mRNA (PMID 21641980)
- [Succimer co-treated with Magnetite Nanoparticles] affects the expression of CTSB mRNA (PMID 26378955)
- [Succimer binds to Magnetite Nanoparticles] which results in decreased expression of CTSF mRNA (PMID 21641980)
- [Succimer co-treated with Magnetite Nanoparticles] results in decreased expression of CTSF mRNA (PMID 26378955)
- [Succimer co-treated with Magnetite Nanoparticles] results in increased expression of CTSK mRNA (PMID 26378955)
- [Succimer binds to Magnetite Nanoparticles] which results in decreased expression of CTTNBP2NL mRNA (PMID 21641980)
- [Succimer binds to Magnetite Nanoparticles] which results in decreased expression of CUL3 mRNA (PMID 21641980)
- [Succimer binds to Magnetite Nanoparticles] which results in decreased expression of CUX1 mRNA (PMID 21641980)
- [Succimer binds to Magnetite Nanoparticles] which results in decreased expression of CWC22 mRNA (PMID 21641980)
- [Succimer binds to Magnetite Nanoparticles] which results in decreased expression of CX3CR1 mRNA (PMID 21641980)
- [Succimer co-treated with Magnetite Nanoparticles] results in increased expression of CXCL1 mRNA (PMID 26378955)
- [Succimer binds to Magnetite Nanoparticles] which results in increased expression of CXCL10 mRNA (PMID 21641980)
- [Succimer co-treated with Magnetite Nanoparticles] results in increased expression of CXCL10 mRNA (PMID 26378955)
- [Succimer co-treated with Magnetite Nanoparticles] results in increased expression of CXCL13 mRNA (PMID 26378955)
- [Succimer co-treated with Magnetite Nanoparticles] results in decreased expression of CXCL15 mRNA (PMID 26378955)
- [Succimer binds to Magnetite Nanoparticles] which results in decreased expression of CXCL16 mRNA (PMID 21641980)
- [Succimer co-treated with Magnetite Nanoparticles] affects the expression of CXCL16 mRNA (PMID 26378955)
- [Succimer binds to Magnetite Nanoparticles] which results in increased expression of CXCL2 mRNA (PMID 21641980)
- [Succimer co-treated with Magnetite Nanoparticles] results in increased expression of CXCL2 mRNA (PMID 26378955)
- [Succimer co-treated with Magnetite Nanoparticles] results in increased expression of CXCL5 mRNA (PMID 26378955)
- [Succimer co-treated with Magnetite Nanoparticles] results in decreased expression of CYP1A1 mRNA (PMID 26378955)
- [Succimer co-treated with Magnetite Nanoparticles] results in decreased expression of CYP20A1 mRNA (PMID 26378955)
- [Succimer binds to Magnetite Nanoparticles] which results in increased expression of CYP2B10 mRNA (PMID 21641980)
- [Succimer co-treated with Magnetite Nanoparticles] results in increased expression of CYP2B10 mRNA (PMID 26378955)
- [Succimer binds to Magnetite Nanoparticles] which results in increased expression of CYP2C55 mRNA (PMID 21641980)
- [Succimer co-treated with Magnetite Nanoparticles] results in increased expression of CYP2C55 mRNA (PMID 26378955)
- [Succimer co-treated with Magnetite Nanoparticles] results in decreased expression of CYP2C68 mRNA (PMID 26378955)
- [Succimer co-treated with Magnetite Nanoparticles] results in increased expression of CYP2S1 mRNA (PMID 26378955)
- [Succimer co-treated with Magnetite Nanoparticles] results in increased expression of CYP4B1 mRNA (PMID 26378955)
- [Succimer binds to Magnetite Nanoparticles] which results in increased expression of CYP4F39 mRNA (PMID 21641980)
- [Succimer co-treated with Magnetite Nanoparticles] results in increased expression of CYP4F39 mRNA (PMID 26378955)
- [Succimer co-treated with Magnetite Nanoparticles] results in increased expression of CYP4V3 mRNA (PMID 26378955)
- [Succimer binds to Magnetite Nanoparticles] which results in decreased expression of CYP51 mRNA (PMID 21641980)
- [Succimer co-treated with Magnetite Nanoparticles] results in decreased expression of CYP51 mRNA (PMID 26378955)
- [Succimer co-treated with Magnetite Nanoparticles] results in decreased expression of CYP7B1 mRNA (PMID 26378955)
- [Succimer binds to Magnetite Nanoparticles] which results in decreased expression of CYRIB mRNA (PMID 21641980)
- [Succimer binds to Magnetite Nanoparticles] which results in decreased expression of D10ERTD709E mRNA (PMID 21641980)
- [Succimer binds to Magnetite Nanoparticles] which results in decreased expression of D13ERTD666E mRNA (PMID 21641980)
- [Succimer binds to Magnetite Nanoparticles] which results in decreased expression of D13ERTD787E mRNA (PMID 21641980)
- [Succimer binds to Magnetite Nanoparticles] which results in decreased expression of D2ERTD612E mRNA (PMID 21641980)
- [Succimer binds to Magnetite Nanoparticles] which results in decreased expression of D3WSU106E mRNA (PMID 21641980)
- [Succimer binds to Magnetite Nanoparticles] which results in increased expression of D4ERTD117E mRNA (PMID 21641980)
- [Succimer binds to Magnetite Nanoparticles] which results in decreased expression of D9ERTD306E mRNA (PMID 21641980)
- [Succimer binds to Magnetite Nanoparticles] which results in increased expression of DAAM1 mRNA (PMID 21641980)
- [Succimer binds to Magnetite Nanoparticles] which results in decreased expression of DAB2 mRNA (PMID 21641980)
- [Succimer binds to Magnetite Nanoparticles] which results in increased expression of DCBLD2 mRNA (PMID 21641980)
- [Succimer binds to Magnetite Nanoparticles] which results in increased expression of DCSTAMP mRNA (PMID 21641980)
- [Succimer binds to Magnetite Nanoparticles] which results in decreased expression of DDIT3 mRNA (PMID 21641980)
- [Succimer binds to Magnetite Nanoparticles] which results in decreased expression of DDX46 mRNA (PMID 21641980)
- [Succimer binds to Magnetite Nanoparticles] which results in decreased expression of DDX50 mRNA (PMID 21641980)
- [Succimer binds to Magnetite Nanoparticles] which results in decreased expression of DEPTOR mRNA (PMID 21641980)
- [Succimer co-treated with Magnetite Nanoparticles] results in decreased expression of DHCR24 mRNA (PMID 26378955)
- [Succimer binds to Magnetite Nanoparticles] which results in increased expression of DHX58 mRNA (PMID 21641980)
- [Succimer co-treated with Magnetite Nanoparticles] results in increased expression of DHX58 mRNA (PMID 26378955)
- [Succimer binds to Magnetite Nanoparticles] which results in decreased expression of DHX9 mRNA (PMID 21641980)
- [Succimer binds to Magnetite Nanoparticles] which results in decreased expression of DKC1 mRNA (PMID 21641980)
- [Succimer binds to Magnetite Nanoparticles] which results in decreased expression of DLAT mRNA (PMID 21641980)
- [Succimer co-treated with Magnetite Nanoparticles] results in decreased expression of DMPK mRNA (PMID 26378955)
- [Succimer binds to Magnetite Nanoparticles] which results in decreased expression of DNAJA1 mRNA (PMID 21641980)
- [Succimer co-treated with Magnetite Nanoparticles] results in decreased expression of DNAJA1 mRNA (PMID 26378955)
- [Succimer binds to Magnetite Nanoparticles] which results in decreased expression of DNAJC2 mRNA (PMID 21641980)
- [Succimer co-treated with Magnetite Nanoparticles] results in decreased expression of DNAJC21 mRNA (PMID 26378955)
- [Succimer binds to Magnetite Nanoparticles] which results in decreased expression of DNAJC3 mRNA (PMID 21641980)
- [Succimer binds to Magnetite Nanoparticles] which results in increased expression of DNAJC5 mRNA (PMID 21641980)
- [Succimer co-treated with Magnetite Nanoparticles] results in increased expression of DNAJC5 mRNA (PMID 26378955)
- [Succimer binds to Magnetite Nanoparticles] which results in increased expression of DNMT3L mRNA (PMID 21641980)
- [Succimer co-treated with Magnetite Nanoparticles] results in increased expression of DNMT3L mRNA (PMID 26378955)
- [Succimer binds to Magnetite Nanoparticles] which results in decreased expression of DOCK10 mRNA (PMID 21641980)
- [Succimer co-treated with Magnetite Nanoparticles] results in decreased expression of DPH3 mRNA (PMID 26378955)
- [Succimer binds to Magnetite Nanoparticles] which results in decreased expression of DPH5 mRNA (PMID 21641980)
- [Succimer binds to Magnetite Nanoparticles] which results in increased expression of DPYS mRNA (PMID 21641980)
- [Succimer co-treated with Magnetite Nanoparticles] results in increased expression of DPYS mRNA (PMID 26378955)
- [Succimer co-treated with Magnetite Nanoparticles] results in increased expression of DSC2 mRNA (PMID 26378955)
- [Succimer binds to Magnetite Nanoparticles] which results in decreased expression of DSCC1 mRNA (PMID 21641980)
- [Succimer co-treated with Magnetite Nanoparticles] results in increased expression of DSG2 mRNA (PMID 26378955)
- [Succimer binds to Magnetite Nanoparticles] which results in decreased expression of DTL mRNA (PMID 21641980)
- [Polyethyleneimine co-treated with Magnetite Nanoparticles] results in increased expression of DTX1 mRNA (PMID 26378955)
- [Succimer co-treated with Magnetite Nanoparticles] results in increased expression of DTX1 mRNA (PMID 26378955)
- [Succimer binds to Magnetite Nanoparticles] which results in increased expression of DUSP1 mRNA (PMID 21641980)
- [Succimer binds to Magnetite Nanoparticles] which results in increased expression of DUSP14 mRNA (PMID 21641980)
- [Succimer binds to Magnetite Nanoparticles] which results in increased expression of DUSP6 mRNA (PMID 21641980)
- [Succimer binds to Magnetite Nanoparticles] which results in decreased expression of DZIP3 mRNA (PMID 21641980)
- [Succimer co-treated with Magnetite Nanoparticles] results in decreased expression of DZIP3 mRNA (PMID 26378955)
- [Succimer binds to Magnetite Nanoparticles] which results in decreased expression of E2F2 mRNA (PMID 21641980)
- [Succimer binds to Magnetite Nanoparticles] which results in decreased expression of E2F7 mRNA (PMID 21641980)
- [Succimer binds to Magnetite Nanoparticles] which results in decreased expression of E2F8 mRNA (PMID 21641980)
- [Succimer binds to Magnetite Nanoparticles] which results in decreased expression of ECT2 mRNA (PMID 21641980)
- [Succimer binds to Magnetite Nanoparticles] which results in increased expression of EDIL3 mRNA (PMID 21641980)
- [Succimer co-treated with Magnetite Nanoparticles] results in increased expression of EDIL3 mRNA (PMID 26378955)
- [Succimer binds to Magnetite Nanoparticles] which results in increased expression of EEF1D mRNA (PMID 21641980)
- [Succimer binds to Magnetite Nanoparticles] which results in decreased expression of EEIG2 mRNA (PMID 21641980)
- [Succimer binds to Magnetite Nanoparticles] which results in decreased expression of EFCAB7 mRNA (PMID 21641980)
- [Succimer co-treated with Magnetite Nanoparticles] results in decreased expression of EFCAB7 mRNA (PMID 26378955)
- [Succimer co-treated with Magnetite Nanoparticles] results in decreased expression of EGLN3 mRNA (PMID 26378955)
- [Succimer binds to Magnetite Nanoparticles] which results in decreased expression of EGR2 mRNA (PMID 21641980)
- [Succimer binds to Magnetite Nanoparticles] which results in increased expression of EGR2 mRNA (PMID 21641980)
- [Succimer co-treated with Magnetite Nanoparticles] results in increased expression of EGR2 mRNA (PMID 26378955)
- [Succimer co-treated with Magnetite Nanoparticles] results in decreased expression of EGR3 mRNA (PMID 26378955)
- [Succimer binds to Magnetite Nanoparticles] which results in increased expression of EHD1 mRNA (PMID 21641980)
- [Succimer co-treated with Magnetite Nanoparticles] results in increased expression of EHD1 mRNA (PMID 26378955)
- [Succimer co-treated with Magnetite Nanoparticles] results in decreased expression of EHD2 mRNA (PMID 26378955)
- [Succimer co-treated with Magnetite Nanoparticles] results in increased expression of EIF2AK2 mRNA (PMID 26378955)
- [Succimer binds to Magnetite Nanoparticles] which results in decreased expression of EIF2S1 mRNA (PMID 21641980)
- [Succimer binds to Magnetite Nanoparticles] which results in decreased expression of EIF2S3Y mRNA (PMID 21641980)
- [Succimer binds to Magnetite Nanoparticles] which results in decreased expression of EIF3A mRNA (PMID 21641980)
- [Succimer binds to Magnetite Nanoparticles] which results in increased expression of ELL2 mRNA (PMID 21641980)
- [Succimer binds to Magnetite Nanoparticles] which results in decreased expression of ELOC mRNA (PMID 21641980)
- [Succimer binds to Magnetite Nanoparticles] which results in decreased expression of ELOVL6 mRNA (PMID 21641980)
- [Succimer binds to Magnetite Nanoparticles] which results in decreased expression of ENDOD1 mRNA (PMID 21641980)
- [Succimer co-treated with Magnetite Nanoparticles] affects the expression of ENDOD1 mRNA (PMID 26378955)
- [Succimer co-treated with Magnetite Nanoparticles] results in increased expression of ENO2 mRNA (PMID 26378955)
- [Succimer co-treated with Magnetite Nanoparticles] results in decreased expression of ENPP2 mRNA (PMID 26378955)
- [Succimer binds to Magnetite Nanoparticles] which results in decreased expression of EPB41L2 mRNA (PMID 21641980)
- [Succimer binds to Magnetite Nanoparticles] which results in increased expression of EPHA8 mRNA (PMID 21641980)
- [Succimer co-treated with Magnetite Nanoparticles] results in increased expression of EPS15 mRNA (PMID 26378955)
- [Succimer binds to Magnetite Nanoparticles] which results in increased expression of EPSTI1 mRNA (PMID 21641980)
- [Succimer binds to Magnetite Nanoparticles] which results in decreased expression of ERN1 mRNA (PMID 21641980)
- [Succimer co-treated with Magnetite Nanoparticles] results in decreased expression of ERN1 mRNA (PMID 26378955)
- [Succimer co-treated with Magnetite Nanoparticles] results in increased expression of ERO1A mRNA (PMID 26378955)
- [Succimer binds to Magnetite Nanoparticles] which results in decreased expression of ESCO2 mRNA (PMID 21641980)
- [Succimer co-treated with Magnetite Nanoparticles] results in decreased expression of ESCO2 mRNA (PMID 26378955)
- [Succimer binds to Magnetite Nanoparticles] which results in increased expression of ESD mRNA (PMID 21641980)
- [Succimer binds to Magnetite Nanoparticles] which results in increased expression of ETS2 mRNA (PMID 21641980)
- [Succimer binds to Magnetite Nanoparticles] which results in increased expression of EVA1B mRNA (PMID 21641980)
- [Succimer binds to Magnetite Nanoparticles] which results in decreased expression of EVI5 mRNA (PMID 21641980)
- [Succimer binds to Magnetite Nanoparticles] which results in decreased expression of EXO1 mRNA (PMID 21641980)
- [Succimer co-treated with Magnetite Nanoparticles] results in decreased expression of EXO1 mRNA (PMID 26378955)
- [Succimer binds to Magnetite Nanoparticles] which results in decreased expression of EXOSC1 mRNA (PMID 21641980)
- [Succimer binds to Magnetite Nanoparticles] which results in decreased expression of EYA4 mRNA (PMID 21641980)
- [Succimer co-treated with Magnetite Nanoparticles] results in decreased expression of EYA4 mRNA (PMID 26378955)
- [Succimer co-treated with Magnetite Nanoparticles] results in increased expression of F3 mRNA (PMID 26378955)
- [Succimer binds to Magnetite Nanoparticles] which results in increased expression of FABP4 mRNA (PMID 21641980)
- [Succimer co-treated with Magnetite Nanoparticles] results in decreased expression of FAHD2A mRNA (PMID 26378955)
- [Succimer binds to Magnetite Nanoparticles] which results in decreased expression of FAM13B mRNA (PMID 21641980)
- [Succimer binds to Magnetite Nanoparticles] which results in decreased expression of FAM13C mRNA (PMID 21641980)
- [Succimer co-treated with Magnetite Nanoparticles] results in decreased expression of FAM162A mRNA (PMID 26378955)
- [Succimer binds to Magnetite Nanoparticles] which results in decreased expression of FAM199X mRNA (PMID 21641980)
- [Succimer binds to Magnetite Nanoparticles] which results in increased expression of FAM20C mRNA (PMID 21641980)
- [Succimer co-treated with Magnetite Nanoparticles] results in increased expression of FAM20C mRNA (PMID 26378955)
- [Succimer binds to Magnetite Nanoparticles] which results in decreased expression of FAM76B mRNA (PMID 21641980)
- [Succimer binds to Magnetite Nanoparticles] which results in decreased expression of FANCB mRNA (PMID 21641980)
- [Succimer binds to Magnetite Nanoparticles] which results in decreased expression of FAR1 mRNA (PMID 21641980)
- [Succimer binds to Magnetite Nanoparticles] which results in increased expression of FAS mRNA (PMID 21641980)
- [Succimer co-treated with Magnetite Nanoparticles] results in increased expression of FAS mRNA (PMID 26378955)
- [Succimer binds to Magnetite Nanoparticles] which results in increased expression of FBXO15 mRNA (PMID 21641980)
- [Succimer binds to Magnetite Nanoparticles] which results in increased expression of FCGR4 mRNA (PMID 21641980)
- [Succimer binds to Magnetite Nanoparticles] which results in decreased expression of FGD2 mRNA (PMID 21641980)
- [Succimer co-treated with Magnetite Nanoparticles] results in decreased expression of FGD2 mRNA (PMID 26378955)
- [Succimer co-treated with Magnetite Nanoparticles] results in increased expression of FGD3 mRNA (PMID 26378955)
- [Succimer binds to Magnetite Nanoparticles] which results in decreased expression of FGD4 mRNA (PMID 21641980)
- [Succimer co-treated with Magnetite Nanoparticles] results in decreased expression of FGD4 mRNA (PMID 26378955)
- [Succimer co-treated with Magnetite Nanoparticles] results in decreased expression of FGF1 mRNA (PMID 26378955)
- [Succimer co-treated with Magnetite Nanoparticles] results in decreased expression of FHIT mRNA (PMID 26378955)
- [Succimer binds to Magnetite Nanoparticles] which results in decreased expression of FIP1L1 mRNA (PMID 21641980)
- [Succimer binds to Magnetite Nanoparticles] which results in decreased expression of FLI1 mRNA (PMID 21641980)
- [Succimer binds to Magnetite Nanoparticles] which results in decreased expression of FMN1 mRNA (PMID 21641980)
- [Succimer binds to Magnetite Nanoparticles] which results in increased expression of FOSL1 mRNA (PMID 21641980)
- [Succimer binds to Magnetite Nanoparticles] which results in increased expression of FOSL2 mRNA (PMID 21641980)
- [Succimer binds to Magnetite Nanoparticles] which results in decreased expression of FOXP1 mRNA (PMID 21641980)
- [Succimer co-treated with Magnetite Nanoparticles] results in decreased expression of FOXP1 mRNA (PMID 26378955)
- [Succimer binds to Magnetite Nanoparticles] which results in decreased expression of FRMD4B mRNA (PMID 21641980)
- [Succimer binds to Magnetite Nanoparticles] which results in increased expression of FSCN1 mRNA (PMID 21641980)
- [Succimer binds to Magnetite Nanoparticles] which results in decreased expression of FUBP1 mRNA (PMID 21641980)
- [Succimer binds to Magnetite Nanoparticles] which results in decreased expression of FUS mRNA (PMID 21641980)
- [Succimer co-treated with Magnetite Nanoparticles] results in decreased expression of FUS mRNA (PMID 26378955)
- [Succimer binds to Magnetite Nanoparticles] which results in decreased expression of FXYD2 mRNA (PMID 21641980)
- [Succimer binds to Magnetite Nanoparticles] which results in increased expression of FYCO1 mRNA (PMID 21641980)
- [Succimer co-treated with Magnetite Nanoparticles] results in increased expression of FYCO1 mRNA (PMID 26378955)
- [Succimer binds to Magnetite Nanoparticles] which results in decreased expression of FZD7 mRNA (PMID 21641980)
- [Succimer co-treated with Magnetite Nanoparticles] results in decreased expression of FZD7 mRNA (PMID 26378955)
- [Succimer binds to Magnetite Nanoparticles] which results in decreased expression of G2E3 mRNA (PMID 21641980)
- [Succimer co-treated with Magnetite Nanoparticles] results in decreased expression of G2E3 mRNA (PMID 26378955)
- [Succimer binds to Magnetite Nanoparticles] which results in increased expression of GABPB1 mRNA (PMID 21641980)
- [Succimer binds to Magnetite Nanoparticles] which results in increased expression of GADD45A mRNA (PMID 21641980)
- [Succimer binds to Magnetite Nanoparticles] which results in increased expression of GADD45B mRNA (PMID 21641980)
- [Succimer co-treated with Magnetite Nanoparticles] affects the expression of GALNT1 mRNA (PMID 26378955)
- [Succimer co-treated with Magnetite Nanoparticles] results in decreased expression of GALNT7 mRNA (PMID 26378955)
- [Succimer binds to Magnetite Nanoparticles] which results in increased expression of GARIN5A mRNA (PMID 21641980)
- [Succimer binds to Magnetite Nanoparticles] which results in decreased expression of GAS5 mRNA (PMID 21641980)
- [Succimer binds to Magnetite Nanoparticles] which results in decreased expression of GAS6 mRNA (PMID 21641980)
- [Succimer co-treated with Magnetite Nanoparticles] results in decreased expression of GAS6 mRNA (PMID 26378955)
- [Succimer binds to Magnetite Nanoparticles] which results in decreased expression of GASK1B mRNA (PMID 21641980)
- [Succimer binds to Magnetite Nanoparticles] which results in increased expression of GBP1 mRNA (PMID 21641980)
- [Succimer binds to Magnetite Nanoparticles] which results in increased expression of GBP6 mRNA (PMID 21641980)
- [Succimer binds to Magnetite Nanoparticles] which results in increased expression of GCH1 mRNA (PMID 21641980)
- [Succimer co-treated with Magnetite Nanoparticles] results in increased expression of GCH1 mRNA (PMID 26378955)
- [Succimer binds to Magnetite Nanoparticles] which results in increased expression of GCLM mRNA (PMID 21641980)
- [Succimer co-treated with Magnetite Nanoparticles] results in increased expression of GCLM mRNA (PMID 26378955)
- [Succimer binds to Magnetite Nanoparticles] which results in decreased expression of GDA mRNA (PMID 21641980)
- [Succimer co-treated with Magnetite Nanoparticles] results in decreased expression of GDA mRNA (PMID 26378955)
- [Succimer binds to Magnetite Nanoparticles] which results in increased expression of GFOD1 mRNA (PMID 21641980)
- [Succimer binds to Magnetite Nanoparticles] which results in decreased expression of GJA1 mRNA (PMID 21641980)
- [Succimer co-treated with Magnetite Nanoparticles] affects the expression of GJA1 mRNA (PMID 26378955)
- [Succimer co-treated with Magnetite Nanoparticles] results in increased expression of GLI3 mRNA (PMID 26378955)
- [Succimer binds to Magnetite Nanoparticles] which results in increased expression of GLRX mRNA (PMID 21641980)
- [Succimer co-treated with Magnetite Nanoparticles] results in increased expression of GLRX mRNA (PMID 26378955)
- [Succimer binds to Magnetite Nanoparticles] which results in decreased expression of GMNN mRNA (PMID 21641980)
- [Succimer binds to Magnetite Nanoparticles] which results in decreased expression of GMPS mRNA (PMID 21641980)
- [Succimer co-treated with Magnetite Nanoparticles] results in decreased expression of GNA13 mRNA (PMID 26378955)
- [Succimer co-treated with Magnetite Nanoparticles] results in decreased expression of GNAI2 mRNA (PMID 26378955)
- [Succimer co-treated with Magnetite Nanoparticles] results in decreased expression of GNAQ mRNA (PMID 26378955)
- [Succimer binds to Magnetite Nanoparticles] which results in increased expression of GNG4 mRNA (PMID 21641980)
- [Succimer binds to Magnetite Nanoparticles] which results in decreased expression of GOLGA4 mRNA (PMID 21641980)
- [Succimer binds to Magnetite Nanoparticles] which results in decreased expression of GPATCH4 mRNA (PMID 21641980)
- [Succimer binds to Magnetite Nanoparticles] which results in decreased expression of GPBP1 mRNA (PMID 21641980)
- [Succimer co-treated with Magnetite Nanoparticles] results in decreased expression of GPD2 mRNA (PMID 26378955)
- [Succimer binds to Magnetite Nanoparticles] which results in increased expression of GPR150 mRNA (PMID 21641980)
- [Succimer binds to Magnetite Nanoparticles] which results in decreased expression of GPR155 mRNA (PMID 21641980)
- [Succimer binds to Magnetite Nanoparticles] which results in increased expression of GPR84 mRNA (PMID 21641980)
- [Succimer binds to Magnetite Nanoparticles] which results in increased expression of GPR85 mRNA (PMID 21641980)
- [Succimer binds to Magnetite Nanoparticles] which results in increased expression of GRAMD1B mRNA (PMID 21641980)
- [Succimer binds to Magnetite Nanoparticles] which results in increased expression of GRAP mRNA (PMID 21641980)
- [Succimer binds to Magnetite Nanoparticles] which results in decreased expression of GRCC10 mRNA (PMID 21641980)
- [Succimer binds to Magnetite Nanoparticles] which results in increased expression of GSAP mRNA (PMID 21641980)
- [Succimer binds to Magnetite Nanoparticles] which results in increased expression of GSG1 mRNA (PMID 21641980)
- [Succimer binds to Magnetite Nanoparticles] which results in decreased expression of GSK3B mRNA (PMID 21641980)
